MNXR195339: reaction in the MetaNetX namespace

Reaction: DHTGFL-pT-E-pY-VATR (MNXM1137623) + SpvC (MNXM1137628) = Enzyme-ligand complex (MNXM162296)
Not balanced or not checked.
Compounds:
- DHTGFL-pT-E-pY-VATR (MNXM1137623; sabiorkM:32552)
- SpvC (MNXM1137628; sabiorkM:32557)
- Enzyme-ligand complex (MNXM162296; sabiorkM:29030)
EC numbers: 4.2.3

The same reaction in each source database:
- SABIO-RK 15987: DHTGFL-pT-E-pY-VATR + SpvC = Enzyme-ligand complex
